B12-Corrinoid-Adenosyltranferase (cpd36200) in ModelSEED biochemistry

formula C72H100CoN18O17PR, charge 0; SMILES *.CC1=C2[N+]3=C(C=C4[N+]5=C(C(C)=C6[N]7[C@H]([C@H](CC(N)=O)[C@]6(C)CCC(=O)NC[C@H](C)OP(=O)([O-])O[C@H]6[C@@H](O)[C@@H](n8cnc9cc(C)c(C)cc98)O[C@@H]6CO)[C@]6(C)[N+](=C1[C@@H](CCC(N)=O)[C@]6(C)CC(N)=O)[Co-2]753[CH2][C@H]1O[C@@H](n3cnc5c(N)ncnc53)[C@H](O)[C@@H]1O)[C@@H](CCC(N)=O)C4(C)C)[C@@H](CCC(N)=O)[C@]2(C)CC(N)=O

Synonyms: adenosylcob(III)alamin-[corrinoid adenosyltranferase]

MetaCyc B12-Corrinoid-Adenosyltranferase

Formed in:
- ATP + H+ + CPD-20905 <=> Triphosphate + B12-Corrinoid-Adenosyltranferase (rxn48055)
Consumed in:
- 3 H+ + Protein-Histidines + B12-Corrinoid-Adenosyltranferase <=> RH + B12-Methylmalonyl-CoA-Mutase (rxn42654)
- 3 H+ + Protein-Histidines + B12-Corrinoid-Adenosyltranferase <=> RH + Holo-Base-off-His-on-Enzymes (rxn45042)
- B12-Corrinoid-Adenosyltranferase <=> Calomide + RH (rxn48497)